Reaction catalysed:
- a globoside Gb4Cer (d18:1(4E)) + UDP-N-acetyl-alpha-D-galactosamine = a globoside Forssman (d18:1(4E)) + UDP + H(+)
Rhea reactions: a globoside Gb4Cer (d18:1(4E)) + UDP-N-acetyl-alpha-D-galactosamine = a globoside Forssman (d18:1(4E)) + UDP + H(+) (RHEA:22164)
Cofactors recorded on its proteins: Mn(2+) (2)
Pathways recorded on its proteins:
- Protein modification; protein glycosylation (2)

Swiss-Prot proteins (2 in 2 organisms):
- Canis lupus familiaris (Dog) (Canis familiaris): GBGT1 (Q95158)
- Mus musculus (Mouse): Gbgt1 (Q8VI38)

This is EC 2.4.1.88, globoside alpha-N-acetylgalactosaminyltransferase.
Other names: Forssman synthase
Class: Transferases (EC 2.-.-.-) > Glycosyltransferases (EC 2.4.-.-) > Hexosyltransferases (EC 2.4.1.-)
